OR5L1 (Homo sapiens): relations recorded in Comparative Toxicogenomics Database
Gene-to-gene relations here were derived automatically, often by joining two papers through a shared chemical. They need not mean that one gene acts on the other.

OR5L1 is affected by CGP 52608 [PMID 28238834]; Resveratrol [PMID 23557933]; valproic acid [PMID 29154799].
OR5L1 is in a complex with RORA.